Manganese
Telescopium telescopium, Comparative Toxicogenomics Database, MeSH D008345

Effects on cell and tissue processes:
- Manganese results in decreased xenobiotic metabolic process, in Bodily Secretions (PMID 26034680)
- [Manganese results in decreased xenobiotic metabolic process] which results in increased acetylation of 4-Aminobenzoic Acid, in Bodily Secretions (PMID 26034680)
